Pathway figure: Therapeutic strategies to recover ependymal barrier after inflammatory damage: relevance for recovering neurogenesis during development
Paper: Therapeutic strategies to recover ependymal barrier after inflammatory damage: relevance for recovering neurogenesis during development. Patricia Paez-Gonzalez, et al. Front Neurosci. 2023;17:1204197. PMC10308384, F9
Automatic matches of the figure's words to Homo sapiens gene names (unchecked): TLR4, FOXJ1, ANK3

Caption: The role of ependyma on neurogenesis in normal and neuroinflammation induced by GMH/IVH conditions. In healthy ependyma, phosphorylation of Foxj1 transcription factor through non-canonical IKK2 signaling (IKKγ/NF-KB-independent manner) activates Ank3 pathway to maintain the mature multiciliated ependyma. In this status, ependymal cells exert direct control on neurogenesis by maintaining the pinwheel-like structure, by cell–cell contacts through basolateral adhesion molecules (N-Cadherin, and fractone Bulbs), and by paracrine signaling (Noggin, PRL2, PEDF, CCN1, MMP12, TSK). Additionally, ependymal cells maintain the appropriated microenvironment for stem cell function through its protective and homeostatic barrier function. In this conditions, neural stem cells produce the needed progeny. After GMH/IVH, TLR4 pathway is activated, IKKγ/NF-KB canonical activity triggered, Foxj1 transcription factor is reduced and its degradation by ubiquitin proteosome system is potentiated, initiating loss of mature status. Pinwheel-like structure disappears, control of stem cell function by cell–cell contacts through basolateral adhesion molecules is altered and the paracrine control of stem cell function becomes defective. The microenvironment that ependymal cells generate for proper stem cell function is disrupted and homeostatic barrier function of ependyma is lost. Additionally, IKKγ/NF-KB canonical activity induces SPAK activation that leads to NKCC1 upregulation and hypersecretion of CSF, contributing to edema and hydrocephalus, that will further alter the microenvironment. Neural stem cells produce mostly astrocytes under these pathological conditions.
